Mesothelin: An Immunotherapeutic Target beyond Solid Tumors
Mesothelin: An Immunotherapeutic Target beyond Solid Tumors. Joshua R. Faust, et al. Cancers (Basel). 2022 Mar;14(6):1550. PMC8946840, F2

Signaling pathways associated with mesothelin. Through interactions with soluble or cell surface mesothelin, mesothelin can trigger Akt, ERK1/2, and JNK signaling pathways. Downstream effects of Akt and ERK1/2 signaling include inhibition of Bim, Bad, and Bax, which then inhibits apoptosis and/or stimulate Bcl-xl/Bcl-2 leading to cell survival. The Akt, ERK1/2, and JNK pathways are shown to increase expression of matrix metalloprotease 7 (MMP-7), which leads to increased rates of cellular migration and invasion. MMP-7 pathway can also be triggered through SGK3/FOXO3 and p38 pathways. SGK3/FOXO3 signaling has also been shown to cause the downregulation and expression of DKK1, thus increasing cell migration. In general, overexpression of mesothelin also causes p38 signaling activation, as well as NF-kB and STAT3 signaling. NF-kB downstream effect increases expression of IL-6 and contributes to cell survival and proliferation, while STAT3 signaling has been indicated in Cyclin E/CDK2 complex formation, pushing the cell through the cell cycle, and increasing cell proliferation.

Possible Homo sapiens genes, matched automatically to the figure's text: MSLN, BAD, BAX, MUC16, SGK3, FOXO3, DKK1, STAT3, CDK2
Possible Mus musculus genes, matched automatically to the figure's text: Msln, Bad, Bax, Muc16, Sgk3, Foxo3, Dkk1, Stat3, Cdk2
